GOLGA2
Organism: Homo sapiens
Identifier: Q08379
Protein name: Golgin subfamily A member 2

Regulation collected from pathway and interaction resources:
- STK25 (Serine/threonine-protein kinase 25) acts on GOLGA2 [HINT, HPRD, IntAct, Lit-BM-17, PhosphoPoint, SPIKE; PMID 15037601, 26871637, 32707033, 33961781, 25416956, 27107012, 32296183, 23455922, 26186194, 17145710]
- CDK1 (Cyclin-dependent kinase 1) inhibits (majority of sources) or activates GOLGA2 [HPRD, HPRD-phos, PhosphoPoint, PhosphoSite, SIGNOR, Wang, iPTMnet, phosphoELM; PMID 10769027, 16964243, 18669648, 18691976, 19007248, 19691289, 20068231, 9753325]
- RAB1A (Ras-related protein Rab-1A) activates GOLGA2 [HINT, HPRD, Lit-BM-17, SIGNOR, SPIKE, Wang; PMID 11718716, 11739401, 12788069, 22228731, 35271311, 11285137, 16189514]
- ATR (Serine/threonine-protein kinase ATR) acts on GOLGA2 [SPIKE; PMID 18077418]
- GOLGB1 (Golgin subfamily B member 1) activates GOLGA2 [SIGNOR; PMID 23555793]
- PPP2CA (Serine/threonine-protein phosphatase 2A catalytic subunit alpha isoform) acts on GOLGA2 [DEPOD, HPRD; PMID 10769027]
- PPP2CB (Serine/threonine-protein phosphatase 2A catalytic subunit beta isoform) acts on GOLGA2 [DEPOD; PMID 10769027]
- Signalling regulators without a cited paper, each activates GOLGA2: CCNB1 [Wang]
- Phosphorylation at Ser37 by CDK1 [HPRD, PhosphoSite, SIGNOR, phosphoELM; PMID 10769027, 16964243, 18669648, 18691976, 19007248, 19691289, 20068231, 9753325]
- Binding partners, no direction known: ABLIM1 [HPRD, SPIKE; PMID 16189514]; APC [SPIKE; PMID 20936779]; BARD1 [InnateDB, IntAct; PMID 25416956, 32296183]; BYSL [InnateDB, IntAct; PMID 25416956, 32296183]; CDC73 [HINT, IntAct; PMID 25910212, 25416956, 31515488, 32296183]; DCTN4 [HINT, IntAct; PMID 26871637, 21516116, 25416956]; GFAP [HINT, IntAct; PMID 25910212, 25416956, 32296183]; GOLGA2 [HINT, IntAct; PMID 29568061, 27107012]; GORASP2 [HINT, HPRD, IntAct, Lit-BM-17, SPIKE; PMID 10487747, 11739401, 11739402, 33961781, 35271311, 21900206, 25416956, 29892012, 16713569]; GPS2 [HPRD, SPIKE; PMID 16169070]; KRT1 [HINT, IntAct; PMID 25910212, 32296183]; KRT18 [HINT, IntAct; PMID 25910212, 25416956, 31515488]; KRT6A [HINT, IntAct; PMID 25910212, 26871637, 25416956, 31515488]; NCF2 [HINT, IntAct; PMID 25910212, 26871637, 25416956]; POM121 [HPRD, SPIKE; PMID 16189514, 16713569]; PQBP1 [HINT, IntAct; PMID 26871637, 25416956]; PRPF31 [HINT, IntAct; PMID 25910212, 25416956, 27107012, 32296183]; RAB1B [HINT, HPRD, Lit-BM-17, SPIKE; PMID 11306556, 15796781, 35271311]; RAB2A [HINT, HPRD, IntAct, Lit-BM-17, SPIKE; PMID 11739401, 35271311, 16189514, 25416956, 32296183]; RHPN1 [HINT, IntAct; PMID 33961781, 32296183]; RUSC2 [DOMINO, HPRD, Lit-BM-17, SPIKE; PMID 15796781]; SCNM1 [HINT, IntAct; PMID 36949045, 25416956, 27107012]; STK26 [HINT, IntAct; PMID 15037601, 32707033, 35271311, 32296183]; TEAD4 [HINT, IntAct; PMID 26871637, 32296183]; TLE5 [InnateDB, IntAct; PMID 25416956, 27107012, 32296183]; TRIM29 [HPRD, IntAct, SPIKE; PMID 16189514, 21516116, 25416956]; TUBGCP4 [HPRD, SPIKE; PMID 16189514]; USO1 [BioGRID, HINT, HPRD, InnateDB; PMID 10931861, 9753325, 9150144, 9478999, 22792062]; ZGPAT [HINT, IntAct; PMID 26871637, 25416956, 32296183]; ZNF250 [HPRD, IntAct, SPIKE; PMID 16189514, 25416956, 27107012, 32296183]
- Binding partners, no direction known: ZNF594 [HPRD, SPIKE; PMID 16169070, 17145710]

Intercellular roles and location: intracellular